YRF1-8 (SGD:S000007526)
GO-CAM causal activity model. Organism: Saccharomyces cerevisiae S288C.

Annotated activities:
- YRF1-8 has helicase activity [sequence similarity: PMID 9837911]
- YRF1-8 has no recorded biological process [no data found: GO_REF:0000015]
Other statements:
- YRF1-8 has no recorded location [no data found: GO_REF:0000015]